# Aspartate carbamoyltransferase (gene PYRB, UniProt Q2GKK3, HMDBP12448); also called Aspartate transcarbamylase, ATCase

Organism: Anaplasma phagocytophilum str. HZ
EC: 2.1.3.2
Domains: OTCace (PF00185), OTCace_N (PF02729)

## Pathways
Alanine, aspartate and glutamate metabolism (map00250); Biosynthesis of cofactors (map01240); Pyrimidine metabolism (map00240); UMP biosynthesis via de novo pathway

## Associated metabolites
Carbamoyl

## Gene Ontology
Biological process: cellular amino acid metabolic process; 'de novo' pyrimidine nucleobase biosynthetic process; 'de novo' UMP biosynthetic process
Molecular function: amino acid binding; aspartate carbamoyltransferase activity

## References
PMID 16482227